AMZ1 (Homo sapiens): relations recorded in Comparative Toxicogenomics Database

AMZ1 is affected by 17beta-estradiol [PMID 31614463]; S-(1,2-dichlorovinyl)-L-cysteine [PMID 35811015]; aflatoxin B1 [PMID 30157460]; benzo[a]pyrene [PMID 27901495]; bisphenol A [PMID 27685785, 30816183]; clothianidin [PMID 31626844]; doxorubicin [PMID 29803840]; gold molecular entity [PMID 34973136]; lipopolysaccharide [PMID 35811015]; perfluorooctanoic acid [PMID 36326898]; triphenyl phosphate [PMID 28934090]; valproic acid [PMID 29154799].